Reaction: prostaglandin F1alpha + an oxidized thioredoxin = H(+) + prostaglandin H1 + a reduced thioredoxin
Mass and charge balanced.
Compounds:
- prostaglandin F1alpha (MNXM1104805; chebi:28852), C20H36O5, charge 0, SMILES CCCCC[C@H](O)/C=C/[C@@H]1[C@@H](CCCCCCC(=O)O)[C@@H](O)C[C@H]1O
- an oxidized thioredoxin (MNXM729078; metacycM:Ox-Thioredoxin), C10H12N4O4S2*4, charge 0, SMILES [*]NC1CSSCC(C([*])=O)NC(=O)C([*])NC(=O)C([*])NC1=O
- H(+) (MNXM1; mnx:PROTON), H, charge 1, SMILES [H+]
- prostaglandin H1 (MNXM740264; chebi:90793), C20H33O5, charge -1, SMILES CCCCC[C@H](O)/C=C/[C@@H]1[C@@H](CCCCCCC(=O)[O-])[C@@H]2C[C@H]1OO2
- a reduced thioredoxin (MNXM741335; metacycM:Red-Thioredoxin), C10H14N4O4S2*4, charge 0, SMILES [*]NC(CS)C(=O)NC([*])C(=O)NC([*])C(=O)NC(CS)C([*])=O

The same reaction in each source database:
- MetaCyc: prostaglandin H1 + a reduced thioredoxin => prostaglandin F1alpha + an oxidized thioredoxin

Names: prostamide/prostaglandin F2alpha synthase
EC numbers: 1.11.1.20 (prostamide/prostaglandin F2alpha synthase)
Source identifiers: MetaCyc RXN-23450
MetaNetX MNXR200054
